A glycan

[Properties]
  Mass: 2862.6 (Asn)
  Composition: (Gal)3 (GlcNAc)5 (Man)3 (Neu5Ac)3 (Asn)1

This glycan is (Gal)3 (GlcNAc)5 (Man)3 (Neu5Ac)3 (Asn)1.
KEGG glycan G10727
